DBTO2 (cpd25688) in ModelSEED biochemistry

formula C12H8O2S, charge 0, mass 216.0; SMILES O=S1(=O)c2ccccc2-c2ccccc21; InChIKey IKJFYINYNJYDTA-UHFFFAOYSA-N

Synonyms: DBT-sulfone; dibenzo[b,d]thiophene 5,5-dioxide; dibenzothiophene 5,5-dioxide; dibenzothiophene S,S-dioxide; dibenzothiophene dioxide; dibenzothiophene sulfone; dibenzothiophene-5,5-dioxide; diphenylene sulfone

MetaCyc CPD-944; ChEBI 90356

Formed in:
- NADH + O2 + H+ + DBTO => H2O + NAD + DBTO2 (rxn24136, EC 1.14.13.-)
- 2 O2 + 2 FMNH2 + Dibenzothiophene => 2 H2O + 2 FMN + DBTO2 (rxn46929, EC 1.14.14.21)
- O2 + FMNH2 + DBTO => H2O + FMN + DBTO2 (rxn48049)
Consumed in:
- 2 NADH + O2 + H+ + DBTO2 => H2O + 2 NAD + 2'-Hydroxybiphenyl-2-sulfinate (rxn24138, EC 1.14.13.-)
- O2 + 2 FMNH2 + DBTO2 => H2O + 2 FMN + H+ + 2'-Hydroxybiphenyl-2-sulfinate (rxn42153, EC 1.14.14.22)
- NADH + O2 + FMNH2 + DBTO2 => H2O + NAD + FMN + 2'-Hydroxybiphenyl-2-sulfinate (rxn48745)
- DBTO2 + FMN-N(5)-peroxide <=> H+ + 2'-Hydroxybiphenyl-2-sulfinate + FMN-N(5)-oxide (rxn49281)